# hsa-miR-143-5p

Organism: Homo sapiens
Source: miRTarBase
Content: experimentally tested microRNA to target interactions; genes are those of the organism named

Repressed targets with strong evidence (2):
- ERBB3 (erb-b2 receptor tyrosine kinase 3): Luciferase reporter assay, qRT-PCR, Western blot; PMID 25248370
- MT-CO2 (mitochondrially encoded cytochrome c oxidase II): Luciferase reporter assay, qRT-PCR, Western blot (site GTGCCTCAGAGAGAACTGTACG); PMID 24616567

Weak evidence from HITS-CLIP, PMID 19536157 (7):
SPECC1 ESCO1 MT1A YWHAH-AS1 DUSP3 GLG1 MED7

Weak evidence from HITS-CLIP, PMID 21572407 (10):
GPR155, RNF216, ANKRD36, FANCC, MAFF, ACTR5, DNAJB13, ST3GAL1, XPO5, RRP36

Weak evidence from HITS-CLIP, PMID 22927820 (2):
SYT15, ACOT9

Weak evidence from HITS-CLIP, PMID 23313552 (10):
KIAA1143 C3orf62 KCNA7 AFF1 WASL MRPS25 SCD KLF10 LYRM4 SLC68A1

Weak evidence from HITS-CLIP, PMID 23706177 (2):
- SAR1A (secretion associated Ras related GTPase 1A)
- FLG2 (filaggrin 2)

Weak evidence from HITS-CLIP, PMID 23824327 (154):
ZNF655, SPIB, XKR4, ZNF573, TSHZ2, BAMBI, VSIG1, SGO1, MRI1, SLC16A5, PEX2, BTLA, YME1L1, ANGEL2, SBNO1, SLC1A5, HACD4, MOCOS, MTO1, IRF1, KLK2, IYD, HS3ST1, KCNE4, RBM23,
GK5, OPTN, VEZT, ELK1, TCEANC2, SIK2, TEP1, ST3GAL2, FAM241A, TSPAN14, LRCH3, INO80, RAP2B, SEC23B, LIN52, YIPF5, DENND2C, FADS6, RNF170, RBL1, IBA57, MAPK1, AGAP9, PXMP4, RAB10,
TIGD6, DCAF7, TMEM40, STXBP2, CLK4, ZNF621, METTL27, PEX26, GNB4, GRK4, RBMS2, F2, DGKE, WWC1, UNC13A, ZNF281, ADCY2, ESF1, LRIG2, XPNPEP3, CNDP1, ZSCAN29, BMS1, SLC60A2, ACAA2,
JPH2, SCO1, RPS6KA5, SLC25A33, MEAF6, DNPEP, IL2RA, OLA1, BROX, YTHDC1, SMG1, MKLN1, PTCD3, CENPM, ZNF74, TMEM168, TAS2R5, MCM8, PLXDC2, ALG1, TLCD4, ESYT2, MTAP, PGBD4, HEYL,
WDR17, AGMO, PGBD5, MYCBP, AKR7L, CCS, QPRT, RSPH3, COMMD9, NFX1, CEP89, SYNPO2L, MAGT1, ZNF841, TDRD1, PROSER2, TMEM250, HLA-E, ORAI2, KAT7, ZYG11B, FMN1, MPLKIP, CHDH, IFT54,
MOGAT1, RNF222, ZMAT2, PLEKHM3, RNF19B, ARHGEF5, POGLUT3, UGGT1, GMEB1, RGS9BP, SLC16A10, BSN, NCBP3, GSTM3, ERGIC1, LRRC3C, THAP2, GINM1, LRAT, KRABD2, TECPR1, AFF2, RDH10, ALG14, KCMF1,
FITM2, TIAL1, NKPD1, ARIH2OS

Weak evidence from HITS-CLIP, PMID 24906430 (12):
ABL2 ANG BTN3A2 CRISPLD2 HEBP2 IDS LIMS1 PHLDA3 POM121L7P RHBDL2 SNX22 ZFP14

Weak evidence from HITS-CLIP, PMID 27418678 (9):
- TSPAN31 (tetraspanin 31)
- FAM9B (family with sequence similarity 9 member B)
- NPAS3 (neuronal PAS domain protein 3)
- ZBTB8A (zinc finger and BTB domain containing 8A)
- TMEM120B (transmembrane protein 120B)
- UBE2G2 (ubiquitin conjugating enzyme E2 G2)
- ZC3H15 (zinc finger CCCH-type containing 15)
- BTBD19 (BTB domain containing 19)
- PTPN2 (protein tyrosine phosphatase non-receptor type 2)

Weak evidence from HITS-CLIP, PMID 28735896 (1):
- PAOX (polyamine oxidase)

Weak evidence from PAR-CLIP, PMID 20371350 (16):
ASB6 CRKL DEPDC1B FAM229B KBTBD2 MYLIP ORC4 PHGDH PKNOX1 SESN3 ST3GAL5 TFDP1 TMEM109 TTLL5 ZBTB18 ZNF264

Weak evidence from PAR-CLIP, PMID 21572407 (23):
AASDHPPT, ADH4, AP1S1, BLOC1S6, COXFA4L3, ENOX2, EPHA4, ERC1, FICD, GLCE, GLRX5, LUZP1, MYH2, PPIC, RAB12, RBM43, REEP3, RNF146, SLC25A46, SULT1B1, ZNF507, ZNF620, ZNF805

Weak evidence from PAR-CLIP, PMID 22012620 (13):
- ABCF1 (ATP binding cassette subfamily F member 1)
- HAS3 (hyaluronan synthase 3)
- HSPA4L (heat shock protein family A (Hsp70) member 4 like)
- LEFTY1 (left-right determination factor 1)
- NAGK (N-acetylglucosamine kinase)
- PARVB (parvin beta)
- PLEKHB2 (pleckstrin homology domain containing B2)
- SLC4A1 (solute carrier family 4 member 1 (Diego blood group))
- TIMM29 (translocase of inner mitochondrial membrane 29)
- TRAF3IP2 (TRAF3 interacting protein 2)
- YIPF4 (Yip1 domain family member 4)
- YWHAB (tyrosine 3-monooxygenase/tryptophan 5-monooxygenase activation protein beta)
- ZNF772 (zinc finger protein 772)

Weak evidence from PAR-CLIP, PMID 22100165 (1):
CNBP

Weak evidence from PAR-CLIP, PMID 22291592 (2):
PRMT3, ZNF736

Weak evidence from PAR-CLIP, PMID 23446348 (25):
- BNIP2 (BCL2 interacting protein 2)
- DYRK1A (dual specificity tyrosine phosphorylation regulated kinase 1A)
- ELF4 (E74 like ETS transcription factor 4)
- ENPP6 (ectonucleotide pyrophosphatase/phosphodiesterase 6)
- FBXO27 (F-box protein 27)
- G3BP2 (G3BP stress granule assembly factor 2)
- GINS4 (GINS complex subunit 4)
- GTF2F1 (general transcription factor IIF subunit 1)
- KPNA4 (karyopherin subunit alpha 4)
- LEAP2 (liver enriched antimicrobial peptide 2)
- MCAM (melanoma cell adhesion molecule)
- MRPL17 (mitochondrial ribosomal protein L17)
- MSANTD4 (Myb/SANT DNA binding domain containing 4 with coiled-coils)
- POFUT1 (protein O-fucosyltransferase 1)
- PPWD1 (peptidylprolyl isomerase domain and WD repeat containing 1)
- RPP14 (ribonuclease P/MRP subunit p14)
- SAMTOR (S-adenosylmethionine sensor upstream of mTORC1)
- SEPTIN2 (septin 2)
- TBPL1 (TATA-box binding protein like 1)
- TNPO3 (transportin 3)
- TOMM70 (translocase of outer mitochondrial membrane 70)
- ZNF117 (zinc finger protein 117)
- ZNF321P (zinc finger protein 321, pseudogene)
- ZNF460 (zinc finger protein 460)
- ZNF85 (zinc finger protein 85)

Weak evidence from PAR-CLIP, PMID 23592263 (32):
WSB1 FHL2 TNRC6A ZDHHC6 SLC36A1 ZNF138 GID4 TMEM43 MEMO1 TECPR2 OTUB1 MTFR1 ANKRD11 TAX1BP1 PGAM4 PIGO NETO2 ZBTB5 LAPTM4A VMA21 MAT2A PAQR5 BCL7B THRA RAD21
TSPAN6 TRUB2 CDKL1 MGRN1 ADCY9 TNFSF14 SEC22C

Weak evidence from PAR-CLIP, PMID 24398324 (3):
- ZNF485 (zinc finger protein 485)
- UTP4 (UTP4 small subunit processome component)
- OSBPL10 (oxysterol binding protein like 10)

Weak evidence from PAR-CLIP, PMID 26701625 (11):
CGN, FKBP8, HDAC7, MAP3K2, MAPK8IP3, MT1E, NPLOC4, PGAM1, PGAM5, STK35, WASF2

Weak evidence from PAR-CLIP, PMID 27292025 (54):
- AGO3 (argonaute RISC catalytic component 3)
- AK3 (adenylate kinase 3)
- AKAP5 (A-kinase anchoring protein 5)
- ALOX5AP (arachidonate 5-lipoxygenase activating protein)
- APOBEC3A (apolipoprotein B mRNA editing enzyme catalytic subunit 3A)
- BORCS7 (BLOC-1 related complex subunit 7)
- CACNG8 (calcium voltage-gated channel auxiliary subunit gamma 8)
- CAPZA1 (capping actin protein of muscle Z-line subunit alpha 1)
- CCDC170 (coiled-coil domain containing 170)
- CISD2 (CDGSH iron sulfur domain 2)
- DBT (dihydrolipoamide branched chain transacylase E2)
- DCP1A (decapping mRNA 1A)
- DOCK11 (dedicator of cytokinesis 11)
- ECE1 (endothelin converting enzyme 1)
- EEF2K (eukaryotic elongation factor 2 kinase)
- EMC3 (ER membrane protein complex subunit 3)
- FFAR1 (free fatty acid receptor 1)
- GALNT6 (polypeptide N-acetylgalactosaminyltransferase 6)
- GPSM2 (G protein signaling modulator 2)
- HEATR5A (HEAT repeat containing 5A)
- HNRNPUL1 (heterogeneous nuclear ribonucleoprotein U like 1)
- KDM6B (lysine demethylase 6B)
- KLHL7 (kelch like family member 7)
- KRI1 (KRI1 homolog)
- LYN (LYN proto-oncogene, Src family tyrosine kinase)
- MGAT1 (alpha-1,3-mannosyl-glycoprotein 2-beta-N-acetylglucosaminyltransferase)
- MIMS2 (mitochondrial inner membrane structural 2)
- MLXIP (MLX interacting protein)
- MOGAT3 (monoacylglycerol O-acyltransferase 3)
- MRPL57 (mitochondrial ribosomal protein L57)
- MRPS23 (mitochondrial ribosomal protein S23)
- MSRB1 (methionine sulfoxide reductase B1)
- NDUFAF3 (NADH:ubiquinone oxidoreductase complex assembly factor 3)
- NUDT3 (nudix hydrolase 3)
- PGCKA1 (PDCD10 and GCKIII kinases associated 1)
- PIK3R2 (phosphoinositide-3-kinase regulatory subunit 2)
- POLD4 (DNA polymerase delta 4, accessory subunit)
- PUS10 (pseudouridine synthase 10)
- RACGAP1 (Rac GTPase activating protein 1)
- RPL10A (ribosomal protein L10a)
- SACK1F (scaffolding CK1 anchoring protein F)
- SEC14L4 (SEC14 like lipid binding 4)
- SIGLEC6 (sialic acid binding Ig like lectin 6)
- SMYD4 (SET and MYND domain containing 4)
- TFDP2 (transcription factor Dp-2)
- TUBD1 (tubulin delta 1)
- UROS (uroporphyrinogen III synthase)
- VWC2 (von Willebrand factor C domain containing 2)
- WIPF2 (WAS/WASL interacting protein family member 2)
- ZNF106 (zinc finger protein 106)
- ZNF154 (zinc finger protein 154)
- ZNF226 (zinc finger protein 226)
- ZNF320 (zinc finger protein 320)
- ZNF347 (zinc finger protein 347)
